Aminoacyl-tRNA biosynthesis in Nitrosomonas europaea
Subsystem of Canto-Encalada2022-FBA of simultaneous degradation of ammonia and pollutants (BioModels BIOMD0000001061), a genome-scale metabolic model of Nitrosomonas europaea. It holds 16 reactions and 20 genes.
The model assigns no subsystems; reactions are grouped by the KEGG pathway of their KEGG reaction, so a group may be only a fragment of its pathway.

1. Glutamyl-tRNA synthetase, EC 6.1.1.17, 6.1.1.24
   ATP + L-Glutamate + TRNA (Glu) => AMP + L-Glutamyl-tRNA(Glu) + Diphosphate  (cytosol)
   Genes: ALW85_RS08480

2. Isoleucyl-tRNA synthetase, EC 6.1.1.5
   ATP + L-Isoleucine + TRNA(Ile) => AMP + L-Isoleucyl-tRNA(Ile) + Diphosphate  (cytosol)
   Genes: ALW85_RS05955

3. Leucyl-tRNA synthetase, EC 6.1.1.4
   ATP + L-Leucine + TRNA(Leu) => AMP + L-Leucyl-tRNA(Leu) + Diphosphate  (cytosol)
   Genes: ALW85_RS05905

4. Methionyl-tRNA synthetase, EC 6.1.1.10
   ATP + L-Methionine + TRNA(Met) => AMP + L-Methionyl-tRNA (Met) + Diphosphate  (cytosol)
   Genes: ALW85_RS03280

5. Methionyl-tRNA formyltransferase, EC 2.1.2.9
   10-Formyltetrahydrofolate + L-Methionyl-tRNA (Met) => H+ + 5,6,7,8-Tetrahydrofolate + N-Formylmethionyl-tRNA  (cytosol)
   Genes: ALW85_RS10255 or ALW85_RS11335

6. Phenylalanyl-tRNA synthetase, EC 6.1.1.20
   ATP + L-Phenylalanine + TRNA(Phe) => AMP + L-Phenylalanyl-tRNA(Phe) + Diphosphate  (cytosol)
   Genes: ALW85_RS04985 and ALW85_RS04990

7. Seryl-tRNA synthetase, EC 6.1.1.11
   ATP + L-Serine + TRNA(Ser) => AMP + Diphosphate + L-Seryl-tRNA(Ser)  (cytosol)
   Genes: ALW85_RS00935

8. Valyl-tRNA synthetase, EC 6.1.1.9
   ATP + TRNA(Val) + L-Valine => AMP + Diphosphate + L-Valyl-tRNA(Val)  (cytosol)
   Genes: ALW85_RS02345

9. Aspartyl-tRNA synthetase, EC 6.1.1.12, 6.1.1.23
   L-Aspartate + ATP + TRNA(Asp) => AMP + Diphosphate + L-Aspartyl-tRNA(Asp)  (cytosol)
   Genes: ALW85_RS11765

10. Cysteinyl-tRNA synthetase, EC 6.1.1.15, 6.1.1.16
   ATP + L-Cysteine + TRNA(Cys) => AMP + Diphosphate + L-Cysteinyl-tRNA(Cys)  (cytosol)
   Genes: ALW85_RS00235 or ALW85_RS06860

11. Glutaminyl-tRNA synthetase, EC 6.1.1.18
   ATP + L-Glutamine + TRNA(Gln) => AMP + Diphosphate + L-Glutaminyl-tRNA(Gln)  (cytosol)
   Genes: ALW85_RS12285 or ALW85_RS12320

12. Glycyl-tRNA synthetase, EC 6.1.1.14
   ATP + Glycine + TRNA(Gly) => AMP + Diphosphate + Glycyl-tRNA(Gly)  (cytosol)
   Genes: ALW85_RS06155 and ALW85_RS06160

13. Histidyl-tRNA synthetase, EC 6.1.1.21
   ATP + L-Histidine + TRNA(His) => AMP + Diphosphate + L-Histidyl-tRNA(His)  (cytosol)
   Genes: ALW85_RS00785

14. Lysyl-tRNA synthetase, EC 6.1.1.6
   ATP + L-Lysine + TRNA(Lys) => AMP + Diphosphate + L-Lysine-tRNA (Lys)  (cytosol)
   Genes: ALW85_RS12280

15. Prolyl-tRNA synthetase, EC 6.1.1.15
   ATP + L-Proline + TRNA(Pro) => AMP + Diphosphate + L-Prolyl-tRNA(Pro)  (cytosol)
   Genes: ALW85_RS06860

16. Threonyl-tRNA synthetase, EC 6.1.1.3
   ATP + L-Threonine + TRNA(Thr) => AMP + Diphosphate + L-Threonyl-tRNA(Thr)  (cytosol)
   Genes: ALW85_RS05010